Regulated entity: long-chain fatty acid anion
Type: small molecule
Organism: Homo sapiens
Identifier: CHEBI:57560

Curated causal relations that act on it:
- DDHD1 (Phospholipase DDHD1) up-regulates the quantity of long-chain fatty acid anion (small molecule) by chemical modification.
  Evidence (PMID 22922100; Homo sapiens): Members of the intracellular phospholipase A1 family of proteins have been implicated in organelle biogenesis and membrane trafficking. The mammalian family comprises three members: phosphatidic acid-preferring phospholipase A1 (PA-PIA1)/DDHD1, p125/Sec23ip and KIAA0725p/DDHD2, all of which have a DDHD domain.
- DDHD2 (Triacylglycerol hydrolase DDHD2) up-regulates the quantity of long-chain fatty acid anion (small molecule) by chemical modification.
  Evidence (PMID 22922100; Homo sapiens): Members of the intracellular phospholipase A1 family of proteins have been implicated in organelle biogenesis and membrane trafficking. The mammalian family comprises three members: phosphatidic acid-preferring phospholipase A1 (PA-PIA1)/DDHD1, p125/Sec23ip and KIAA0725p/DDHD2, all of which have a DDHD domain.
- FASN (Fatty acid synthase) up-regulates the quantity of long-chain fatty acid anion (small molecule) by chemical modification.
  Evidence (PMID 15507492; Homo sapiens): Human fatty acid synthase (FAS) is a complex homodimeric (552-kDa) enzyme that regulates the de novo biosynthesis of long-chain fatty acids. This cytosolic enzyme catalyzes the formation of 16 carbon (C16) palmitate, from acetyl-coenzyme A (acetyl-CoA) and malonyl-coenzyme A (malonyl-CoA) in the presence of NADPH.
- SEC23IP (SEC23-interacting protein) up-regulates the quantity of long-chain fatty acid anion (small molecule) by chemical modification.
  Evidence (PMID 22922100; Homo sapiens): Members of the intracellular phospholipase A1 family of proteins have been implicated in organelle biogenesis and membrane trafficking. The mammalian family comprises three members: phosphatidic acid-preferring phospholipase A1 (PA-PIA1)/DDHD1, p125/Sec23ip and KIAA0725p/DDHD2, all of which have a DDHD domain.
- malonyl-CoA (small molecule) up-regulates the quantity of long-chain fatty acid anion (small molecule) as its precursor.
  Evidence (PMID 15507492; Homo sapiens): Human fatty acid synthase (FAS) is a complex homodimeric (552-kDa) enzyme that regulates the de novo biosynthesis of long-chain fatty acids. This cytosolic enzyme catalyzes the formation of 16 carbon (C16) palmitate, from acetyl-coenzyme A (acetyl-CoA) and malonyl-coenzyme A (malonyl-CoA) in the presence of NADPH.
- phosphatidic acid (small molecule) up-regulates the quantity of long-chain fatty acid anion (small molecule) as its precursor.
  Evidence (PMID 22922100; Homo sapiens): Members of the intracellular phospholipase A1 family of proteins have been implicated in organelle biogenesis and membrane trafficking. The mammalian family comprises three members: phosphatidic acid-preferring phospholipase A1 (PA-PIA1)/DDHD1, p125/Sec23ip and KIAA0725p/DDHD2, all of which have a DDHD domain.
- ACSL5 (Long-chain-fatty-acid--CoA ligase 5) down-regulates the quantity of long-chain fatty acid anion (small molecule) by chemical modification.
  Evidence (PMID 24269233; Homo sapiens): ACSs catalyze the conversion of FAs to their active form acyl-CoAs. The human genome codes for 26 ACS isozymes, which are classified into six subfamilies based on their substrate specificities toward the chain length of FAs and on sequence similarity